a (2E)-oct-2-enoyl-[acp domain within a fatty acid synthase] (cpd48440) in ModelSEED biochemistry

formula C22H38N3O9PR2S, charge 0; SMILES *[NH2+][C@@H](COP(=O)([O-])OCC(C)(C)[C@@H](O)C(=O)NCCC(=O)NCCSC(=O)/C=C/CCCCC)C(*)=O

MetaCyc 2-Octenoyl-TYPE-I-FAS-ACPs

Formed in:
- NADP + an octanoyl-[acp domain within a fatty acid synthase] <=> NADPH + H+ + a (2E)-oct-2-enoyl-[acp domain within a fatty acid synthase] (rxn57565)
- a (3R)-3-hydroxyoctanoyl-[acp domain within a fatty acid synthase] <=> H2O + a (2E)-oct-2-enoyl-[acp domain within a fatty acid synthase] (rxn58179)